In Silico Genomic and Metabolic Atlas of Limosilactobacillus reuteri DSM 20016: An Insight into Human Health
In Silico Genomic and Metabolic Atlas of Limosilactobacillus reuteri DSM 20016: An Insight into Human Health. Paisleigh Smythe, et al. Microorganisms. 2022 Jul;10(7):1341. PMC9320016, F26

The TCA and GABA shunt pathway, as modeled from the KEGG database. The module is largely incomplete with only a few genes characterized.
